D-galacturonate degradation I

Source: MetaCyc pathway diagram

Processes:
1. aldehydo-D-galacturonate <=> D-tagaturonate
   catalysed by: UxaC; UxaC (inhibited by p-chloromercuribenzoate, EDTA, o-phenanthroline, Cu2+, cys, 2-mercaptoethanol, NaCN, Zn2+)
2. D-tagaturonate + H+ + NADH <=> NAD+ + D-altronate
   catalysed by: UxaB (inhibited by p-chloromercuribenzoate, D-fructuronate, D-mannonate)
3. D-altronate => 2-dehydro-3-deoxy-D-gluconate + H2O
   catalysed by: UxaA (needs or is activated by Fe2+, Mn2+) (inhibited by D-arabinonate)
4. 2-dehydro-3-deoxy-D-gluconate + ATP => H+ + ADP + KDGP
   catalysed by: KdgK
5. KDGP => D-glyceraldehyde 3-phosphate + pyruvate
   catalysed by: KdgA; Eda (inhibited by D-glyceraldehyde 3-phosphate, D-gluconate 6-phosphate); 4-hydroxy-2-oxoglutarate aldolase / 2-dehydro-3-deoxy-phosphogluconate aldolase; Eda; DgaF

Identifier: GALACTUROCAT-PWY
